# C1y-C2b:C1y-*:C1y+C2b-C1c+C2b; C2b-C2b:C2c+*-*+O2a:C1y-C2b; C2c-C1z:C2b+*+*-*+O2a+O2x:C1a+C5a-C1a+C5x; O1a-O2x:*-C1z:C8y-C8y; O2x-O1a:C1y-*:C1y-C1c
KEGG reaction class RC01755 (atom-type changes at the reaction centre, the different atoms and the matched atoms)

## Substrate-product pairs
Rifamycin W-hemiacetal / Demethyl-desacetyl-rifamycin S

## Reactions
Rifamycin W-hemiacetal <=> Demethyl-desacetyl-rifamycin S (R06994)

## Pathways
Biosynthesis of ansamycins (rn01051)
Biosynthesis of secondary metabolites (rn01110)
